Organism: Lacticaseibacillus casei (strain BL23) (Lactobacillus casei)

Sub-pathway: (S)-tetrahydrodipicolinate from L-aspartate
Step 3 of 4: 4-hydroxy-tetrahydrodipicolinate synthase, gene dapA (LCABL_00970), UniProt B3W7E5, EC 4.3.3.7
  L-aspartate 4-semialdehyde + pyruvate = (2S,4S)-4-hydroxy-2,3,4,5-tetrahydrodipicolinate + H2O + H(+) [RHEA:34171]
  Location: Cytoplasm
  Function: Catalyzes the condensation of (S)-aspartate-beta-semialdehyde [(S)-ASA] and pyruvate to 4-hydroxy-tetrahydrodipicolinate (HTPA).
  Evidence for the pathway: by sequence model

Sub-pathway: LL-2,6-diaminopimelate from (S)-tetrahydrodipicolinate (acetylase route)
Step 1 of 3: 2,3,4,5-tetrahydropyridine-2,6-dicarboxylate N-acetyltransferase, gene dapH (LCABL_00990), UniProt B3W7E7, EC 2.3.1.89
  (S)-2,3,4,5-tetrahydrodipicolinate + acetyl-CoA + H2O = L-2-acetamido-6-oxoheptanedioate + CoA [RHEA:13085]
  Evidence for the pathway: by sequence model
Step 3 of 3: N-acetyldiaminopimelate deacetylase, gene LCABL_00980, UniProt B3W7E6, EC 3.5.1.47
  N-acetyl-(2S,6S)-2,6-diaminopimelate + H2O = (2S,6S)-2,6-diaminopimelate + acetate [RHEA:20405]
  Function: Catalyzes the conversion of N-acetyl-diaminopimelate to diaminopimelate and acetate.
  Evidence for the pathway: by sequence model

Pathway: L-lysine biosynthesis via DAP pathway (amino-acid biosynthesis) in Lacticaseibacillus casei (strain BL23) (Lactobacillus casei).
